A KEGG ortholog group

Functional classification:
* KEGG Orthology (KO) > Not Included in Pathway or Brite > Unclassified: metabolism > Enzymes with EC numbers

This ortholog is carotenoid 9,10(9',10')-cleavage dioxygenase 1.
KEGG ortholog K00465
Symbol: CCD1
EC: 1.13.11.-

Genes in model organisms:
* Arabidopsis thaliana (thale cress): CCD1
* Oryza sativa japonica (Japanese rice): 4352923

References:
* Schwartz SH et al. Characterization of a novel carotenoid cleavage dioxygenase from plants. J Biol Chem 276:25208-11 (2001) PMID:11316814
